# cwlS to yojM operon

Organism: Bacillus subtilis 168
Source: SubtiWiki

Genes in order:
1. cwlS (BSU_19410): D,L-endopeptidase, peptidoglycan hydrolase
2. yojM (BSU_19400): superoxide dismutase

Repressed by: abh, abrB, ccpA
Sigma factor: sigD, sigH
